Organism: Homo sapiens

Regulation collected from pathway and interaction resources:
- Signalling regulators without a cited paper, each activates [this complex]: RAB1A [KEGG-MEDICUS]

Intercellular roles and location: intracellular

Target: C9orf72+SMCR8+WDR41
Identifier: complex of Q8TEV9_Q96LT7_Q9HAD4